Automatic matches of the figure's words to Homo sapiens gene names (unchecked): CD2, CD4, CD38, ELL, CD7, CD44, CD9, CD19, CD22, CD34, CD24, TH, CD33, CD14, TNF, EPO, CD36, EPOR, TPO, CD6

Caption: Regulatory pathways of hematopoiesis associated with Tip110 expression. Mouse embryonic fibroblasts (MEFs) isolated from Tip110 transgenic mice and congenic wild-type mice were used to isolate total RNA for the Affymetrix GeneChip® Mouse Exon 1.0 array. Genes with greater than twofold changes of expression between the Tip100 MEF and wild-type MEF were analyzed by the KEGG pathway analysis program. A number of genes that were affected by Tip110 expression, marked by a red star, were shown to be involved in hematopoiesis pathways.
Paper: MicroRNA-124 Targets Tip110 Expression and Regulates Hematopoiesis. Ying Liu, et al. Stem Cells Dev. 2015 Sep 1;24(17):2009-2017. PMC4544784, F5
Pathway figure: MicroRNA-124 Targets Tip110 Expression and Regulates Hematopoiesis
